# METTL3 (methyltransferase 3, N6-adenosine-methyltransferase complex catalytic subunit)

Organism: Homo sapiens
Source: PhosphoSitePlus regulatory sites

Modified sites with a known effect (4):
- S43 phosphorylation: RNPEAALsPTFRSDS | function: protein stabilization; molecular association, regulation; methylation | process: carcinogenesis, induced; DNA repair, induced; cell differentiation, induced | protein binding: POLR2A (induced); USP5 (disrupted) | PMID 32615088; 33217317
- S50 phosphorylation: SPTFRSDsPVPTAPT | function: protein stabilization; molecular association, regulation; methylation | process: carcinogenesis, induced; cell differentiation, induced | protein binding: USP5 (disrupted) | PMID 33217317
- S67 phosphorylation: GPKPSTAsAVPELAT | function: molecular association, regulation | process: transcription, induced; translation, induced | protein binding: EEF1G (induced); Elf-2 (induced); RPSA (induced) | PMID 35172162
- S525 phosphorylation: YGMIERLsPGTRKIE | domain MT-A70 | function: protein stabilization; molecular association, regulation; ubiquitination; methylation | process: carcinogenesis, induced; cell differentiation, induced; translation, induced | protein binding: USP5 (disrupted); PIN1 (induced) | note: inhibits stabilization | PMID 33217317; 36755057

Protein type: EC 2.1.1.62; METHYLTRANSFERASE; Methyltransferase; RNA processing
UniProt: Q86U44
